Rab3 GTPase-activating protein non-catalytic subunit
KEGG ortholog K19937
Symbol: RAB3GAP2

## Diseases
- Warburg micro syndrome (H00792)
- Martsolf syndrome (H00797)

## Functional classification
- KEGG Orthology (KO) > Brite Hierarchies > Protein families: genetic information processing > Membrane trafficking
- Membrane trafficking > Exocytosis > Small GTPases and associated proteins > Rab associated proteins

## Genes in model organisms
- Homo sapiens (human): RAB3GAP2
- Mus musculus (house mouse): Rab3gap2
- Drosophila melanogaster (fruit fly): Rab3-GAP
- Caenorhabditis elegans (nematode): rbg-2
- Arabidopsis thaliana (thale cress): AT3G14910
- Rattus norvegicus (rat): Rab3gap2
- Danio rerio (zebrafish): rab3gap2
- Oryza sativa japonica (Japanese rice): 4346700

## References
- Nagano F et al. Molecular cloning and characterization of the noncatalytic subunit of the Rab3 subfamily-specific GTPase-activating protein. J Biol Chem 273:24781-5 (1998) PMID:9733780
